Reaction: cyclohexylamine (MNXM2010) + O2 (MNXM735438) + H2O (WATER) = NH4(+) (MNXM729302) + H2O2 (MNXM732620) + cyclohexanone (MNXM835)
Mass and charge balanced.
Compounds:
- cyclohexylamine (MNXM2010; chebi:42939), C6H14N, charge 1, SMILES [NH3+]C1CCCCC1
- O2 (MNXM735438; chebi:15379), O2, charge 0, SMILES O=O
- H2O (WATER; mnx:WATER), H2O, charge 0, SMILES [H]O[H]
- NH4(+) (MNXM729302; chebi:28938), H4N, charge 1, SMILES [H][N+]([H])([H])[H]
- H2O2 (MNXM732620; chebi:16240), H2O2, charge 0, SMILES [H]OO[H]
- cyclohexanone (MNXM835; chebi:17854), C6H10O, charge 0, SMILES O=C1CCCCC1

The same reaction in each source database:
- KEGG: Cyclohexylamine + Oxygen + H2O <=> Cyclohexanone + Hydrogen peroxide + Ammonia
- MetaCyc: dioxygen + H2O + cyclohexylamine => ammonium + hydrogen peroxide + cyclohexanone
- Rhea: cyclohexylamine + O2 + H2O = cyclohexanone + H2O2 + NH4(+)
- ModelSEED: H2O + O2 + Cyclohexanamine = NH3 + H2O2 + Cyclohexanone
- ModelSEED: H2O + O2 + Cyclohexanamine = H2O2 + Cyclohexanone + NH4+

Names: cyclohexylamine:oxygen oxidoreductase (deaminating); Cyclohexylamine:oxygen oxidoreductase (deaminating); R02233; cyclohexylamine oxidase
EC numbers: 1.4.3.12 (cyclohexylamine oxidase)
Source identifiers: KEGG R02233, MetaCyc CYCLOHEXYLAMINE-OXIDASE-RXN, Rhea 18433, ModelSEED rxn01600, ModelSEED rxn41506
MetaNetX MNXR107395
